Transport, extracellular in Homo sapiens (part 5 of 15)
Subsystem of Recon3D, a genome-scale metabolic model of Homo sapiens. It holds 2651 reactions and 291 genes.

653. Y+LAT2 Utilized transport
   L-Homoserine [cytosol] + L-Isoleucine [extracellular space] + Sodium [extracellular space] -> L-Homoserine [extracellular space] + L-Isoleucine [cytosol] + Sodium [cytosol]
   Genes: SLC7A6

654. Y+LAT2 Utilized transport
   L-Homoserine [extracellular space] + Sodium [extracellular space] + L-Threonine [cytosol] -> L-Homoserine [cytosol] + Sodium [cytosol] + L-Threonine [extracellular space]
   Genes: SLC7A6

655. Amino Acid-Polyamine-Organocation (APC) TCDB:2.A.3.8.15
   L-Homoserine [cytosol] + L-Lysine [extracellular space] -> L-Homoserine [extracellular space] + L-Lysine [cytosol]
   Genes: SLC7A9

656. Y+LAT2 Utilized transport
   L-Homoserine [extracellular space] + L-Isoleucine [cytosol] + Sodium [extracellular space] -> L-Homoserine [cytosol] + L-Isoleucine [extracellular space] + Sodium [cytosol]
   Genes: SLC7A6

657. Amino Acid-Polyamine-Organocation (APC) TCDB:2.A.3.8.15
   L-Histidine [extracellular space] + L-Homoserine [cytosol] -> L-Histidine [cytosol] + L-Homoserine [extracellular space]
   Genes: SLC7A9

658. Y+LAT2 Utilized transport
   L-Histidine [cytosol] + Sodium [extracellular space] + L-Serine [extracellular space] -> L-Histidine [extracellular space] + Sodium [cytosol] + L-Serine [cytosol]
   Genes: SLC7A6

659. Amino Acid-Polyamine-Organocation (APC) TCDB:2.A.3.8.15
   L-Histidine [extracellular space] + L-Serine [cytosol] -> L-Histidine [cytosol] + L-Serine [extracellular space]
   Genes: SLC7A9

660. Y+LAT2 Utilized transport
   L-Histidine [cytosol] + Sodium [extracellular space] + L-Tyrosine [extracellular space] -> L-Histidine [extracellular space] + Sodium [cytosol] + L-Tyrosine [cytosol]
   Genes: SLC7A6

661. Amino Acid-Polyamine-Organocation (APC) TCDB:2.A.3.8.15
   L-Histidine [extracellular space] + L-Methionine [cytosol] -> L-Histidine [cytosol] + L-Methionine [extracellular space]
   Genes: SLC7A9

662. Y+LAT2 Utilized transport
   L-Cysteine [extracellular space] + L-Histidine [cytosol] + Sodium [extracellular space] -> L-Cysteine [cytosol] + L-Histidine [extracellular space] + Sodium [cytosol]
   Genes: SLC7A6

663. Amino Acid-Polyamine-Organocation (APC) TCDB:2.A.3.8.15
   L-Histidine [extracellular space] + L-Tryptophan [cytosol] -> L-Histidine [cytosol] + L-Tryptophan [extracellular space]
   Genes: SLC7A9

664. Y+LAT2 Utilized transport
   L-Histidine [cytosol] + L-Leucine [extracellular space] + Sodium [extracellular space] -> L-Histidine [extracellular space] + L-Leucine [cytosol] + Sodium [cytosol]
   Genes: SLC7A6

665. Amino Acid-Polyamine-Organocation (APC) TCDB:2.A.3.8.15
   L-Histidine [extracellular space] + L-Valine [cytosol] -> L-Histidine [cytosol] + L-Valine [extracellular space]
   Genes: SLC7A9

666. Y+LAT2 Utilized transport
   L-Histidine [cytosol] + Sodium [extracellular space] + L-Valine [extracellular space] -> L-Histidine [extracellular space] + Sodium [cytosol] + L-Valine [cytosol]
   Genes: SLC7A6

667. Amino Acid-Polyamine-Organocation (APC) TCDB:2.A.3.8.15
   L-Histidine [extracellular space] + L-Threonine [cytosol] -> L-Histidine [cytosol] + L-Threonine [extracellular space]
   Genes: SLC7A9

668. Y+LAT2 Utilized transport
   L-Histidine [cytosol] + L-Isoleucine [extracellular space] + Sodium [extracellular space] -> L-Histidine [extracellular space] + L-Isoleucine [cytosol] + Sodium [cytosol]
   Genes: SLC7A6

669. Amino Acid-Polyamine-Organocation (APC) TCDB:2.A.3.8.1
   L-Isoleucine [cytosol] + L-Tryptophan [extracellular space] <-> L-Isoleucine [extracellular space] + L-Tryptophan [cytosol]
   Genes: SLC7A5

670. L-isoleucine transport in via sodium symport
   L-Isoleucine [extracellular space] + Sodium [extracellular space] -> L-Isoleucine [cytosol] + Sodium [cytosol]
   Genes: SLC6A14 or (SLC6A19 and CLTRN) or (SLC6A19 and ACE2)

671. Transport of L-Isoleucine into the cell and efflux of L-Phenylalanine out of the cell by LAT2 on the basolateral surfaces of kidney and intestine and Amino Acid-Polyamine-Organocation (APC) TCDB:2.A.3.8.1
   L-Isoleucine [extracellular space] + L-Phenylalanine [cytosol] <-> L-Isoleucine [cytosol] + L-Phenylalanine [extracellular space]
   Genes: SLC7A5

672. Amino Acid-Polyamine-Organocation (APC) TCDB:2.A.3.8.1
   L-Isoleucine [cytosol] + L-Tyrosine [extracellular space] <-> L-Isoleucine [extracellular space] + L-Tyrosine [cytosol]
   Genes: SLC7A5

673. Transport of L-Isoleucine by LAT1 in association with 4F2hc, across the apical surface of the memebranes and Amino Acid-Polyamine-Organocation (APC) TCDB:2.A.3.8.1
   L-Isoleucine [extracellular space] + L-Leucine [cytosol] <-> L-Isoleucine [cytosol] + L-Leucine [extracellular space]
   Genes: SLC7A5

674. Amino Acid-Polyamine-Organocation (APC) TCDB:2.A.3.8.1
   L-Isoleucine [cytosol] + L-Proline [extracellular space] <-> L-Isoleucine [extracellular space] + L-Proline [cytosol]
   Genes: SLC7A5

675. Amino Acid-Polyamine-Organocation (APC) TCDB:2.A.3.8.1
   L-Isoleucine [cytosol] + L-Valine [extracellular space] <-> L-Isoleucine [extracellular space] + L-Valine [cytosol]
   Genes: SLC7A5

676. Amino Acid-Polyamine-Organocation (APC) TCDB:2.A.3.8.1
   L-Isoleucine [cytosol] + L-Threonine [extracellular space] <-> L-Isoleucine [extracellular space] + L-Threonine [cytosol]
   Genes: SLC7A5

677. Y+LAT2 Utilized transport
   L-Isoleucine [extracellular space] + Sodium [extracellular space] + L-Serine [cytosol] -> L-Isoleucine [cytosol] + Sodium [cytosol] + L-Serine [extracellular space]
   Genes: SLC7A6

678. Y+LAT2 Utilized transport
   L-Isoleucine [cytosol] + Sodium [extracellular space] + L-Serine [extracellular space] -> L-Isoleucine [extracellular space] + Sodium [cytosol] + L-Serine [cytosol]
   Genes: SLC7A6

679. Y+LAT2 Utilized transport
   L-Isoleucine [extracellular space] + L-Methionine [cytosol] + Sodium [extracellular space] -> L-Isoleucine [cytosol] + L-Methionine [extracellular space] + Sodium [cytosol]
   Genes: SLC7A6

680. Y+LAT2 Utilized transport
   L-Isoleucine [cytosol] + L-Methionine [extracellular space] + Sodium [extracellular space] -> L-Isoleucine [extracellular space] + L-Methionine [cytosol] + Sodium [cytosol]
   Genes: SLC7A6

681. Y+LAT2 Utilized transport
   L-Isoleucine [extracellular space] + Sodium [extracellular space] + L-Phenylalanine [cytosol] -> L-Isoleucine [cytosol] + Sodium [cytosol] + L-Phenylalanine [extracellular space]
   Genes: SLC7A6

682. Y+LAT2 Utilized transport
   L-Isoleucine [cytosol] + Sodium [extracellular space] + L-Tyrosine [extracellular space] -> L-Isoleucine [extracellular space] + Sodium [cytosol] + L-Tyrosine [cytosol]
   Genes: SLC7A6

683. Y+LAT2 Utilized transport
   L-Isoleucine [extracellular space] + Sodium [extracellular space] + L-Tyrosine [cytosol] -> L-Isoleucine [cytosol] + Sodium [cytosol] + L-Tyrosine [extracellular space]
   Genes: SLC7A6

684. Y+LAT2 Utilized transport
   L-Isoleucine [cytosol] + L-Leucine [extracellular space] + Sodium [extracellular space] -> L-Isoleucine [extracellular space] + L-Leucine [cytosol] + Sodium [cytosol]
   Genes: SLC7A6

685. Y+LAT2 Utilized transport
   L-Isoleucine [extracellular space] + Sodium [extracellular space] + L-Proline [cytosol] -> L-Isoleucine [cytosol] + Sodium [cytosol] + L-Proline [extracellular space]
   Genes: SLC7A6

686. Y+LAT2 Utilized transport
   L-Isoleucine [cytosol] + Sodium [extracellular space] + L-Proline [extracellular space] -> L-Isoleucine [extracellular space] + Sodium [cytosol] + L-Proline [cytosol]
   Genes: SLC7A6

687. Y+LAT2 Utilized transport
   L-Isoleucine [extracellular space] + Sodium [extracellular space] + L-Threonine [cytosol] -> L-Isoleucine [cytosol] + Sodium [cytosol] + L-Threonine [extracellular space]
   Genes: SLC7A6

688. Y+LAT2 Utilized transport
   L-Isoleucine [cytosol] + Sodium [extracellular space] + L-Threonine [extracellular space] -> L-Isoleucine [extracellular space] + Sodium [cytosol] + L-Threonine [cytosol]
   Genes: SLC7A6

689. Y+LAT2 Utilized transport
   L-Isoleucine [extracellular space] + L-Lysine [cytosol] + Sodium [extracellular space] -> L-Isoleucine [cytosol] + L-Lysine [extracellular space] + Sodium [cytosol]
   Genes: SLC7A6

690. Amino Acid-Polyamine-Organocation (APC) TCDB:2.A.3.8.15
   L-Isoleucine [cytosol] + L-Lysine [extracellular space] -> L-Isoleucine [extracellular space] + L-Lysine [cytosol]
   Genes: SLC7A9

691. Y+LAT2 Utilized transport
   L-Isoleucine [extracellular space] + Sodium [extracellular space] + Ornithine [cytosol] -> L-Isoleucine [cytosol] + Sodium [cytosol] + Ornithine [extracellular space]
   Genes: SLC7A6

692. Amino Acid-Polyamine-Organocation (APC) TCDB:2.A.3.8.15
   L-Isoleucine [cytosol] + Ornithine [extracellular space] -> L-Isoleucine [extracellular space] + Ornithine [cytosol]
   Genes: SLC7A9

693. Iso-Leucine Transport by B0At3
   Chloride [extracellular space] + L-Isoleucine [extracellular space] + Sodium [extracellular space] -> Chloride [cytosol] + L-Isoleucine [cytosol] + Sodium [cytosol]
   Genes: SLC6A18 and CLTRN

694. L-isoleucine transport via diffusion (extracellular to cytosol)
   L-Isoleucine [extracellular space] <-> L-Isoleucine [cytosol]
   Genes: SLC43A1 or SLC43A2

695. Amino Acid-Polyamine-Organocation (APC) TCDB:2.A.3.8.1
   L-Isoleucine [cytosol] + L-Serine [extracellular space] <-> L-Isoleucine [extracellular space] + L-Serine [cytosol]
   Genes: SLC7A5

696. Transport of L-Isoleucine into the intestinal cells by ATB0 transporter
   Chloride [extracellular space] + L-Isoleucine [extracellular space] + 2 Sodium [extracellular space] -> Chloride [cytosol] + L-Isoleucine [cytosol] + 2 Sodium [cytosol]
   Genes: SLC6A14

697. Amino Acid-Polyamine-Organocation (APC) TCDB:2.A.3.8.1
   L-Isoleucine [cytosol] + L-Methionine [extracellular space] <-> L-Isoleucine [extracellular space] + L-Methionine [cytosol]
   Genes: SLC7A5

698. Y+LAT2 Utilized transport
   L-Isoleucine [extracellular space] + Sodium [extracellular space] + L-Tryptophan [cytosol] -> L-Isoleucine [cytosol] + Sodium [cytosol] + L-Tryptophan [extracellular space]
   Genes: SLC7A6

699. Y+LAT2 Utilized transport
   L-Glutamine [extracellular space] + L-Isoleucine [cytosol] + Sodium [extracellular space] -> L-Glutamine [cytosol] + L-Isoleucine [extracellular space] + Sodium [cytosol]
   Genes: SLC7A6

700. Y+LAT2 Utilized transport
   L-Isoleucine [extracellular space] + L-Leucine [cytosol] + Sodium [extracellular space] -> L-Isoleucine [cytosol] + L-Leucine [extracellular space] + Sodium [cytosol]
   Genes: SLC7A6

701. Y+LAT2 Utilized transport
   L-Isoleucine [cytosol] + Sodium [extracellular space] + L-Tryptophan [extracellular space] -> L-Isoleucine [extracellular space] + Sodium [cytosol] + L-Tryptophan [cytosol]
   Genes: SLC7A6

702. Y+LAT2 Utilized transport
   L-Isoleucine [extracellular space] + Sodium [extracellular space] + L-Valine [cytosol] -> L-Isoleucine [cytosol] + Sodium [cytosol] + L-Valine [extracellular space]
   Genes: SLC7A6

703. Y+LAT2 Utilized transport
   L-Isoleucine [cytosol] + Sodium [extracellular space] + L-Phenylalanine [extracellular space] -> L-Isoleucine [extracellular space] + Sodium [cytosol] + L-Phenylalanine [cytosol]
   Genes: SLC7A6

704. Y+LAT2 Utilized transport
   L-Citrulline [cytosol] + L-Isoleucine [extracellular space] + Sodium [extracellular space] -> L-Citrulline [extracellular space] + L-Isoleucine [cytosol] + Sodium [cytosol]
   Genes: SLC7A6

705. Y+LAT2 Utilized transport
   L-Isoleucine [cytosol] + Sodium [extracellular space] + L-Valine [extracellular space] -> L-Isoleucine [extracellular space] + Sodium [cytosol] + L-Valine [cytosol]
   Genes: SLC7A6

706. Amino Acid-Polyamine-Organocation (APC) TCDB:2.A.3.8.1
   L-Serine [extracellular space] + L-Valine [cytosol] <-> L-Serine [cytosol] + L-Valine [extracellular space]
   Genes: SLC7A5

707. Serine transport (Na, H coupled)
   H+ [cytosol] + 2 Sodium [extracellular space] + L-Serine [extracellular space] <-> H+ [extracellular space] + 2 Sodium [cytosol] + L-Serine [cytosol]
   Genes: SLC38A5

708. L-serine/L-threonine Na-dependent exchange (Thr-L in)
   Sodium [extracellular space] + L-Serine [cytosol] + L-Threonine [extracellular space] -> Sodium [cytosol] + L-Serine [extracellular space] + L-Threonine [cytosol]
   Genes: SLC1A4 or SLC1A5

709. Serine/Lysine Na-dependent exchange (Ser in)
   L-Lysine [cytosol] + Sodium [extracellular space] + L-Serine [extracellular space] -> L-Lysine [extracellular space] + Sodium [cytosol] + L-Serine [cytosol]
   Genes: SLC7A7 and SLC3A1

710. L-lysine transport in via sodium symport
   L-Lysine [extracellular space] + Sodium [extracellular space] -> L-Lysine [cytosol] + Sodium [cytosol]
   Genes: SLC6A14 or SLC22A5

711. Y+LAT2 Utilized transport
   L-Lysine [cytosol] + L-Methionine [extracellular space] + Sodium [extracellular space] -> L-Lysine [extracellular space] + L-Methionine [cytosol] + Sodium [cytosol]
   Genes: SLC7A6

712. Amino Acid-Polyamine-Organocation (APC) TCDB:2.A.3.8.15
   L-Lysine [extracellular space] + L-Tryptophan [cytosol] -> L-Lysine [cytosol] + L-Tryptophan [extracellular space]
   Genes: SLC7A9

713. Y+LAT2 Utilized transport
   L-Leucine [extracellular space] + L-Lysine [cytosol] + Sodium [extracellular space] -> L-Leucine [cytosol] + L-Lysine [extracellular space] + Sodium [cytosol]
   Genes: SLC7A6

714. Amino Acid-Polyamine-Organocation (APC) TCDB:2.A.3.8.1
   L-Leucine [cytosol] + L-Serine [extracellular space] <-> L-Leucine [extracellular space] + L-Serine [cytosol]
   Genes: SLC7A5

715. Amino Acid-Polyamine-Organocation (APC) TCDB:2.A.3.8.1
   L-Leucine [cytosol] + L-Tryptophan [extracellular space] <-> L-Leucine [extracellular space] + L-Tryptophan [cytosol]
   Genes: SLC7A5

716. Amino Acid-Polyamine-Organocation (APC) TCDB:2.A.3.8.1
   L-Leucine [extracellular space] + L-Threonine [cytosol] <-> L-Leucine [cytosol] + L-Threonine [extracellular space]
   Genes: SLC7A5

717. Y+LAT2 Utilized transport
   L-Leucine [cytosol] + Sodium [extracellular space] + L-Tryptophan [extracellular space] -> L-Leucine [extracellular space] + Sodium [cytosol] + L-Tryptophan [cytosol]
   Genes: SLC7A6

718. Y+LAT2 Utilized transport
   L-Leucine [extracellular space] + L-Methionine [cytosol] + Sodium [extracellular space] -> L-Leucine [cytosol] + L-Methionine [extracellular space] + Sodium [cytosol]
   Genes: SLC7A6

719. Y+LAT2 Utilized transport
   L-Leucine [cytosol] + Sodium [extracellular space] + L-Valine [extracellular space] -> L-Leucine [extracellular space] + Sodium [cytosol] + L-Valine [cytosol]
   Genes: SLC7A6

720. Y+LAT2 Utilized transport
   L-Leucine [extracellular space] + Sodium [extracellular space] + L-Tyrosine [cytosol] -> L-Leucine [cytosol] + Sodium [cytosol] + L-Tyrosine [extracellular space]
   Genes: SLC7A6

721. Y+LAT2 Utilized transport
   L-Leucine [cytosol] + Sodium [extracellular space] + L-Threonine [extracellular space] -> L-Leucine [extracellular space] + Sodium [cytosol] + L-Threonine [cytosol]
   Genes: SLC7A6

722. Y+LAT2 Utilized transport
   L-Leucine [extracellular space] + Sodium [extracellular space] + L-Valine [cytosol] -> L-Leucine [cytosol] + Sodium [cytosol] + L-Valine [extracellular space]
   Genes: SLC7A6

723. Amino Acid-Polyamine-Organocation (APC) TCDB:2.A.3.8.15
   L-Leucine [cytosol] + L-Lysine [extracellular space] -> L-Leucine [extracellular space] + L-Lysine [cytosol]
   Genes: SLC7A9

724. Transport of L-Leucine into the intestinal cells by ATB0 transporter
   Chloride [extracellular space] + L-Leucine [extracellular space] + 2 Sodium [extracellular space] -> Chloride [cytosol] + L-Leucine [cytosol] + 2 Sodium [cytosol]
   Genes: SLC6A14

725. Transport of 3,4-Dihydroxy-L-phenylalanine by LAT1 in association with 4F2hc, across the apical surface of the memebranes.
   3,4-Dihydroxy-L-phenylalanine [extracellular space] + L-Leucine [cytosol] -> 3,4-Dihydroxy-L-phenylalanine [cytosol] + L-Leucine [extracellular space]
   Genes: SLC7A5 and SLC3A2

726. Transport of Methyl-Histidine by System L Transport (Lat1)
   3-Methylhistidine [extracellular space] + L-Leucine [cytosol] <-> 3-Methylhistidine [cytosol] + L-Leucine [extracellular space]

727. Transport of Methyl-Histidine by System N Transport
   3-Methylhistidine [cytosol] + Sodium [cytosol] <-> 3-Methylhistidine [extracellular space] + Sodium [extracellular space]

728. Transport of Methyl-Histidine by System L Transport (Lat2)
   3-Methylhistidine [extracellular space] + L-Phenylalanine [cytosol] <-> 3-Methylhistidine [cytosol] + L-Phenylalanine [extracellular space]

729. L-phenylalanine transport in via sodium symport
   Sodium [extracellular space] + L-Phenylalanine [extracellular space] -> Sodium [cytosol] + L-Phenylalanine [cytosol]
   Genes: SLC38A2 or SLC7A3 or SLC6A14 or SLC7A2 or SLC38A1 or SLC7A1 or SLC38A4 or (SLC6A19 and (CLTRN or ACE2))

730. Amino Acid-Polyamine-Organocation (APC) TCDB:2.A.3.8.1
   L-Phenylalanine [cytosol] + L-Serine [extracellular space] <-> L-Phenylalanine [extracellular space] + L-Serine [cytosol]
   Genes: SLC7A5

731. Transport of L-Tyrosine into the cell and efflux of L-Phenylalanine out of the cell by LAT2 on the basolateral surfaces of kidney and intestine and Amino Acid-Polyamine-Organocation (APC) TCDB:2.A.3.8.1
   L-Phenylalanine [cytosol] + L-Tyrosine [extracellular space] <-> L-Phenylalanine [extracellular space] + L-Tyrosine [cytosol]
   Genes: SLC7A5

732. Amino Acid-Polyamine-Organocation (APC) TCDB:2.A.3.8.1
   L-Phenylalanine [extracellular space] + L-Proline [cytosol] <-> L-Phenylalanine [cytosol] + L-Proline [extracellular space]
   Genes: SLC7A5

733. Transport of L-Valine into the cell and efflux of L-Phenylalanine out of the cell by LAT2 on the basolateral surfaces of kidney and intestine and Amino Acid-Polyamine-Organocation (APC) TCDB:2.A.3.8.1
   L-Phenylalanine [cytosol] + L-Valine [extracellular space] <-> L-Phenylalanine [extracellular space] + L-Valine [cytosol]
   Genes: SLC7A5

734. Transport of L-Threonine into the cell and efflux of L-Phenylalanine out of the cell by LAT2 on the basolateral surfaces of kidney and intestine and Amino Acid-Polyamine-Organocation (APC) TCDB:2.A.3.8.1
   L-Phenylalanine [cytosol] + L-Threonine [extracellular space] <-> L-Phenylalanine [extracellular space] + L-Threonine [cytosol]
   Genes: SLC7A5

735. Y+LAT2 Utilized transport
   L-Methionine [cytosol] + Sodium [extracellular space] + L-Phenylalanine [extracellular space] -> L-Methionine [extracellular space] + Sodium [cytosol] + L-Phenylalanine [cytosol]
   Genes: SLC7A6

736. L-methionine transport via diffusion (extracellular to cytosol)
   L-Methionine [extracellular space] <-> L-Methionine [cytosol]
   Genes: SLC43A1 or SLC43A2

737. Amino Acid-Polyamine-Organocation (APC) TCDB:2.A.3.8.1
   L-Methionine [cytosol] + L-Serine [extracellular space] <-> L-Methionine [extracellular space] + L-Serine [cytosol]
   Genes: SLC7A5

738. Amino Acid-Polyamine-Organocation (APC) TCDB:2.A.3.8.1
   L-Methionine [extracellular space] + L-Tryptophan [cytosol] <-> L-Methionine [cytosol] + L-Tryptophan [extracellular space]
   Genes: SLC7A5

739. Amino Acid-Polyamine-Organocation (APC) TCDB:2.A.3.8.1
   L-Methionine [extracellular space] + L-Valine [cytosol] <-> L-Methionine [cytosol] + L-Valine [extracellular space]
   Genes: SLC7A5

740. Y+LAT2 Utilized transport
   L-Methionine [cytosol] + Sodium [extracellular space] + L-Tyrosine [extracellular space] -> L-Methionine [extracellular space] + Sodium [cytosol] + L-Tyrosine [cytosol]
   Genes: SLC7A6

741. Y+LAT2 Utilized transport
   L-Methionine [extracellular space] + Sodium [extracellular space] + L-Tryptophan [cytosol] -> L-Methionine [cytosol] + Sodium [cytosol] + L-Tryptophan [extracellular space]
   Genes: SLC7A6

742. Amino Acid-Polyamine-Organocation (APC) TCDB:2.A.3.8.1
   L-Methionine [extracellular space] + L-Phenylalanine [cytosol] <-> L-Methionine [cytosol] + L-Phenylalanine [extracellular space]
   Genes: SLC7A5

743. Amino Acid-Polyamine-Organocation (APC) TCDB:2.A.3.8.1
   L-Methionine [extracellular space] + L-Tyrosine [cytosol] <-> L-Methionine [cytosol] + L-Tyrosine [extracellular space]
   Genes: SLC7A5

744. Amino Acid-Polyamine-Organocation (APC) TCDB:2.A.3.8.1
   L-Methionine [extracellular space] + L-Proline [cytosol] <-> L-Methionine [cytosol] + L-Proline [extracellular space]
   Genes: SLC7A5

745. Amino Acid-Polyamine-Organocation (APC) TCDB:2.A.3.8.1
   L-Methionine [extracellular space] + L-Threonine [cytosol] <-> L-Methionine [cytosol] + L-Threonine [extracellular space]
   Genes: SLC7A5

746. Y+LAT2 Utilized transport
   L-Methionine [cytosol] + Sodium [extracellular space] + L-Serine [extracellular space] -> L-Methionine [extracellular space] + Sodium [cytosol] + L-Serine [cytosol]
   Genes: SLC7A6

747. Y+LAT2 Utilized transport
   L-Methionine [extracellular space] + Sodium [extracellular space] + L-Threonine [cytosol] -> L-Methionine [cytosol] + Sodium [cytosol] + L-Threonine [extracellular space]
   Genes: SLC7A6

748. Y+LAT2 Utilized transport
   L-Methionine [cytosol] + Sodium [extracellular space] + L-Tryptophan [extracellular space] -> L-Methionine [extracellular space] + Sodium [cytosol] + L-Tryptophan [cytosol]
   Genes: SLC7A6

749. Transport of L-Methionine into the intestinal cells by ATB0 transporter
   Chloride [extracellular space] + L-Methionine [extracellular space] + 2 Sodium [extracellular space] -> Chloride [cytosol] + L-Methionine [cytosol] + 2 Sodium [cytosol]
   Genes: SLC6A14

750. Y+LAT2 Utilized transport
   L-Methionine [cytosol] + Sodium [extracellular space] + L-Proline [extracellular space] -> L-Methionine [extracellular space] + Sodium [cytosol] + L-Proline [cytosol]
   Genes: SLC7A6

751. Methionine Transport by B0At3
   Chloride [extracellular space] + L-Methionine [extracellular space] + Sodium [extracellular space] -> Chloride [cytosol] + L-Methionine [cytosol] + Sodium [cytosol]
   Genes: SLC6A18 and CLTRN

752. Y+LAT2 Utilized transport
   L-Methionine [cytosol] + Sodium [extracellular space] + L-Valine [extracellular space] -> L-Methionine [extracellular space] + Sodium [cytosol] + L-Valine [cytosol]
   Genes: SLC7A6

753. Methionine/Leucine exchange (Met in)
   L-Leucine [cytosol] + L-Methionine [extracellular space] -> L-Leucine [extracellular space] + L-Methionine [cytosol]
   Genes: SLC3A2 and SLC7A5

754. Leucine Transport by B0At3
   Chloride [extracellular space] + L-Leucine [extracellular space] + Sodium [extracellular space] -> Chloride [cytosol] + L-Leucine [cytosol] + Sodium [cytosol]
   Genes: SLC6A18 and CLTRN

755. Transport of L-Cystine into the cell in exchange for L-Leucine by b0,+AT transporter at the apical surfaces of the membranes of small intestine and renal cells.
   L Cystine [extracellular space] + L-Leucine [cytosol] -> L Cystine [cytosol] + L-Leucine [extracellular space]
   Genes: SLC7A9 and SLC3A1

756. Transport of L-Kynurenine
   L Kynurenine [extracellular space] + L-Leucine [cytosol] <-> L Kynurenine [cytosol] + L-Leucine [extracellular space]
   Genes: SLC43A1

757. Transport of L-Kynurenine
   L Kynurenine [extracellular space] <-> L Kynurenine [cytosol]
   Genes: SLC43A1 or SLC43A2

758. Transport of L-Kynurenine
   L Kynurenine [extracellular space] + L-Phenylalanine [cytosol] <-> L Kynurenine [cytosol] + L-Phenylalanine [extracellular space]
   Genes: SLC7A8

759. Y+LAT2 Utilized transport
   Sodium [extracellular space] + L-Phenylalanine [extracellular space] + L-Tyrosine [cytosol] -> Sodium [cytosol] + L-Phenylalanine [cytosol] + L-Tyrosine [extracellular space]
   Genes: SLC7A6

760. Y+LAT2 Utilized transport
   Sodium [extracellular space] + L-Phenylalanine [cytosol] + L-Serine [extracellular space] -> Sodium [cytosol] + L-Phenylalanine [extracellular space] + L-Serine [cytosol]
   Genes: SLC7A6

761. Y+LAT2 Utilized transport
   Sodium [extracellular space] + L-Phenylalanine [extracellular space] + L-Proline [cytosol] -> Sodium [cytosol] + L-Phenylalanine [cytosol] + L-Proline [extracellular space]
   Genes: SLC7A6

762. Y+LAT2 Utilized transport
   Sodium [extracellular space] + L-Phenylalanine [cytosol] + L-Tryptophan [extracellular space] -> Sodium [cytosol] + L-Phenylalanine [extracellular space] + L-Tryptophan [cytosol]
   Genes: SLC7A6

763. Y+LAT2 Utilized transport
   Sodium [extracellular space] + L-Phenylalanine [extracellular space] + L-Threonine [cytosol] -> Sodium [cytosol] + L-Phenylalanine [cytosol] + L-Threonine [extracellular space]
   Genes: SLC7A6

764. Y+LAT2 Utilized transport
   Sodium [extracellular space] + L-Phenylalanine [cytosol] + L-Tyrosine [extracellular space] -> Sodium [cytosol] + L-Phenylalanine [extracellular space] + L-Tyrosine [cytosol]
   Genes: SLC7A6

765. Transport of L-Phenylalanine into the intestinal cells by ATB0 transporter
   Chloride [extracellular space] + 2 Sodium [extracellular space] + L-Phenylalanine [extracellular space] -> Chloride [cytosol] + 2 Sodium [cytosol] + L-Phenylalanine [cytosol]
   Genes: SLC6A14

766. Y+LAT2 Utilized transport
   Sodium [extracellular space] + L-Phenylalanine [cytosol] + L-Valine [extracellular space] -> Sodium [cytosol] + L-Phenylalanine [extracellular space] + L-Valine [cytosol]
   Genes: SLC7A6

767. L-phenylalanine transport via diffusion (extracellular to cytosol)
   L-Phenylalanine [extracellular space] <-> L-Phenylalanine [cytosol]
   Genes: SLC16A10 or SLC43A2 or SLC43A1

768. Amino Acid-Polyamine-Organocation (APC) TCDB:2.A.3.8.1
   L-Phenylalanine [cytosol] + L-Tryptophan [extracellular space] <-> L-Phenylalanine [extracellular space] + L-Tryptophan [cytosol]
   Genes: SLC7A5

769. Transport of L-Leucine into the cell and efflux of L-Phenylalanine out of the cell by LAT2 on the basolateral surfaces of kidney and intestine and Amino Acid-Polyamine-Organocation (APC) TCDB:2.A.3.8.1
   L-Leucine [extracellular space] + L-Phenylalanine [cytosol] <-> L-Leucine [cytosol] + L-Phenylalanine [extracellular space]
   Genes: SLC7A5

770. Hydrolysis of Leucylleucine in the small intestine for cellular uptake, EC 3.4.13
   H2O + Leucylleucine <-> 2 L-Leucine  (cytosol)
   Genes: LAP3

771. Transport of L-Ornithine into the cell in exchange for L-Leucine by b0,+AT transporter at the apical surfaces of the membranes of small intestine and renal cells.
   L-Leucine [cytosol] + Ornithine [extracellular space] -> L-Leucine [extracellular space] + Ornithine [cytosol]
   Genes: SLC7A9 and SLC3A1

772. Transport of 3-O-Methyldopa
   3-O-methyldopa [extracellular space] + L-Leucine [cytosol] <-> 3-O-methyldopa [cytosol] + L-Leucine [extracellular space]

773. L-leucine transport in via sodium symport
   L-Leucine [extracellular space] + Sodium [extracellular space] -> L-Leucine [cytosol] + Sodium [cytosol]
   Genes: SLC38A1 or SLC7A3 or SLC3A2 or SLC7A2 or SLC7A1 or SLC6A14 or SLC38A4 or (SLC6A19 and CLTRN) or (SLC6A19 and ACE2)

774. L-leucine transport via diffusion
   L-Leucine [extracellular space] <-> L-Leucine [cytosol]
   Genes: SLC43A1 or SLC43A2

775. Amino Acid-Polyamine-Organocation (APC) TCDB:2.A.3.8.1
   L-Leucine [cytosol] + L-Tyrosine [extracellular space] <-> L-Leucine [extracellular space] + L-Tyrosine [cytosol]
   Genes: SLC7A5

776. Amino Acid-Polyamine-Organocation (APC) TCDB:2.A.3.8.1
   L-Leucine [extracellular space] + L-Proline [cytosol] <-> L-Leucine [cytosol] + L-Proline [extracellular space]
   Genes: SLC7A5

777. Transport of L-Valine by LAT1 in association with 4F2hc, across the apical surface of the memebranes and Amino Acid-Polyamine-Organocation (APC) TCDB:2.A.3.8.1
   L-Leucine [cytosol] + L-Valine [extracellular space] <-> L-Leucine [extracellular space] + L-Valine [cytosol]
   Genes: SLC7A5

778. Y+LAT2 Utilized transport
   L-Leucine [extracellular space] + Sodium [extracellular space] + L-Serine [cytosol] -> L-Leucine [cytosol] + Sodium [cytosol] + L-Serine [extracellular space]
   Genes: SLC7A6

779. Y+LAT2 Utilized transport
   L-Leucine [cytosol] + Sodium [extracellular space] + L-Serine [extracellular space] -> L-Leucine [extracellular space] + Sodium [cytosol] + L-Serine [cytosol]
   Genes: SLC7A6

780. Y+LAT2 Utilized transport
   L-Leucine [extracellular space] + Sodium [extracellular space] + L-Tryptophan [cytosol] -> L-Leucine [cytosol] + Sodium [cytosol] + L-Tryptophan [extracellular space]
   Genes: SLC7A6

781. Y+LAT2 Utilized transport
   L-Leucine [cytosol] + L-Methionine [extracellular space] + Sodium [extracellular space] -> L-Leucine [extracellular space] + L-Methionine [cytosol] + Sodium [cytosol]
   Genes: SLC7A6

782. Y+LAT2 Utilized transport
   L-Leucine [extracellular space] + Sodium [extracellular space] + L-Phenylalanine [cytosol] -> L-Leucine [cytosol] + Sodium [cytosol] + L-Phenylalanine [extracellular space]
   Genes: SLC7A6

783. Y+LAT2 Utilized transport
   L-Leucine [cytosol] + Sodium [extracellular space] + L-Phenylalanine [extracellular space] -> L-Leucine [extracellular space] + Sodium [cytosol] + L-Phenylalanine [cytosol]
   Genes: SLC7A6

784. Y+LAT2 Utilized transport
   L-Leucine [extracellular space] + Sodium [extracellular space] + L-Proline [cytosol] -> L-Leucine [cytosol] + Sodium [cytosol] + L-Proline [extracellular space]
   Genes: SLC7A6

785. Y+LAT2 Utilized transport
   L-Leucine [cytosol] + Sodium [extracellular space] + L-Tyrosine [extracellular space] -> L-Leucine [extracellular space] + Sodium [cytosol] + L-Tyrosine [cytosol]
   Genes: SLC7A6

786. Y+LAT2 Utilized transport
   L-Leucine [extracellular space] + Sodium [extracellular space] + L-Threonine [cytosol] -> L-Leucine [cytosol] + Sodium [cytosol] + L-Threonine [extracellular space]
   Genes: SLC7A6

787. Y+LAT2 Utilized transport
   L-Leucine [cytosol] + Sodium [extracellular space] + L-Proline [extracellular space] -> L-Leucine [extracellular space] + Sodium [cytosol] + L-Proline [cytosol]
   Genes: SLC7A6

788. Y+LAT2 Utilized transport
   L-Leucine [extracellular space] + Sodium [extracellular space] + Ornithine [cytosol] -> L-Leucine [cytosol] + Sodium [cytosol] + Ornithine [extracellular space]
   Genes: SLC7A6

789. Y+LAT2 Utilized transport
   L-Lysine [extracellular space] + Ornithine [cytosol] <-> L-Lysine [cytosol] + Ornithine [extracellular space]
   Genes: SLC7A6

790. Y+LAT2 Utilized transport
   L-Lysine [cytosol] + Sodium [extracellular space] + L-Proline [extracellular space] -> L-Lysine [extracellular space] + Sodium [cytosol] + L-Proline [cytosol]
   Genes: SLC7A6

791. Amino Acid-Polyamine-Organocation (APC) TCDB:2.A.3.8.15
   L-Lysine [extracellular space] + L-Valine [cytosol] -> L-Lysine [cytosol] + L-Valine [extracellular space]
   Genes: SLC7A9

792. Y+LAT2 Utilized transport
   L-Lysine [cytosol] + Sodium [extracellular space] + L-Valine [extracellular space] -> L-Lysine [extracellular space] + Sodium [cytosol] + L-Valine [cytosol]
   Genes: SLC7A6

793. Amino Acid-Polyamine-Organocation (APC) TCDB:2.A.3.8.15
   L-Lysine [extracellular space] + L-Threonine [cytosol] -> L-Lysine [cytosol] + L-Threonine [extracellular space]
   Genes: SLC7A9

794. Y+LAT2 Utilized transport
   L-Alanine [extracellular space] + L-Lysine [cytosol] + Sodium [extracellular space] -> L-Alanine [cytosol] + L-Lysine [extracellular space] + Sodium [cytosol]
   Genes: SLC7A6

795. Transport of L-Lysine into the intestinal cells by ATB0 transporter
   Chloride [extracellular space] + L-Lysine [extracellular space] + 2 Sodium [extracellular space] -> Chloride [cytosol] + L-Lysine [cytosol] + 2 Sodium [cytosol]
   Genes: SLC6A14

796. Y+LAT2 Utilized transport
   L-Glutamine [extracellular space] + L-Lysine [cytosol] + Sodium [extracellular space] -> L-Glutamine [cytosol] + L-Lysine [extracellular space] + Sodium [cytosol]
   Genes: SLC7A6

797. LYStiDF
   L-Lysine [extracellular space] -> L-Lysine [cytosol]
   Genes: SLC7A1 or SLC7A2 or SLC38A4 or SLC7A3

798. Y+LAT2 Utilized transport
   L-Lysine [cytosol] + Sodium [extracellular space] + L-Tryptophan [extracellular space] -> L-Lysine [extracellular space] + Sodium [cytosol] + L-Tryptophan [cytosol]
   Genes: SLC7A6

799. Amino Acid-Polyamine-Organocation (APC) TCDB:2.A.3.8.15
   L-Lysine [extracellular space] + L-Serine [cytosol] -> L-Lysine [cytosol] + L-Serine [extracellular space]
   Genes: SLC7A9

800. Y+LAT2 Utilized transport
   L-Lysine [cytosol] + Sodium [extracellular space] + L-Phenylalanine [extracellular space] -> L-Lysine [extracellular space] + Sodium [cytosol] + L-Phenylalanine [cytosol]
   Genes: SLC7A6

801. Amino Acid-Polyamine-Organocation (APC) TCDB:2.A.3.8.15
   L-Lysine [extracellular space] + L-Methionine [cytosol] -> L-Lysine [cytosol] + L-Methionine [extracellular space]
   Genes: SLC7A9

802. Y+LAT2 Utilized transport
   L-Lysine [cytosol] + Sodium [extracellular space] + L-Tyrosine [extracellular space] -> L-Lysine [extracellular space] + Sodium [cytosol] + L-Tyrosine [cytosol]
   Genes: SLC7A6

803. Amino Acid-Polyamine-Organocation (APC) TCDB:2.A.3.8.15
   L-Lysine [extracellular space] + L-Phenylalanine [cytosol] -> L-Lysine [cytosol] + L-Phenylalanine [extracellular space]
   Genes: SLC7A9

804. Y+LAT2 Utilized transport
   L-Cysteine [extracellular space] + L-Lysine [cytosol] + Sodium [extracellular space] -> L-Cysteine [cytosol] + L-Lysine [extracellular space] + Sodium [cytosol]
   Genes: SLC7A6

805. Amino Acid-Polyamine-Organocation (APC) TCDB:2.A.3.8.15
   L-Lysine [extracellular space] + L-Tyrosine [cytosol] -> L-Lysine [cytosol] + L-Tyrosine [extracellular space]
   Genes: SLC7A9

806. Y+LAT2 Utilized transport
   L-Lysine [cytosol] + Sodium [extracellular space] + L-Threonine [extracellular space] -> L-Lysine [extracellular space] + Sodium [cytosol] + L-Threonine [cytosol]
   Genes: SLC7A6

807. Amino Acid-Polyamine-Organocation (APC) TCDB:2.A.3.8.15
   L-Lysine [extracellular space] + L-Proline [cytosol] -> L-Lysine [cytosol] + L-Proline [extracellular space]
   Genes: SLC7A9

808. Y+LAT2 Utilized transport
   L-Homoserine [extracellular space] + L-Lysine [cytosol] + Sodium [extracellular space] -> L-Homoserine [cytosol] + L-Lysine [extracellular space] + Sodium [cytosol]
   Genes: SLC7A6

809. Na+/Proline-L symporter
   Sodium [extracellular space] + L-Proline [extracellular space] -> Sodium [cytosol] + L-Proline [cytosol]
   Genes: SLC38A4 or SLC38A1 or SLC38A2 or (SLC6A19 and CLTRN) or (SLC6A19 and ACE2)

810. Amino Acid-Polyamine-Organocation (APC) TCDB:2.A.3.8.1
   L-Proline [cytosol] + L-Serine [extracellular space] <-> L-Proline [extracellular space] + L-Serine [cytosol]
   Genes: SLC7A5

811. Amino Acid-Polyamine-Organocation (APC) TCDB:2.A.3.8.1
   L-Proline [cytosol] + L-Tryptophan [extracellular space] <-> L-Proline [extracellular space] + L-Tryptophan [cytosol]
   Genes: SLC7A5

812. Amino Acid-Polyamine-Organocation (APC) TCDB:2.A.3.8.1
   L-Proline [cytosol] + L-Tyrosine [extracellular space] <-> L-Proline [extracellular space] + L-Tyrosine [cytosol]
   Genes: SLC7A5

813. Amino Acid-Polyamine-Organocation (APC) TCDB:2.A.3.8.1
   L-Proline [extracellular space] + L-Valine [cytosol] <-> L-Proline [cytosol] + L-Valine [extracellular space]
   Genes: SLC7A5

814. Y+LAT2 Utilized transport
   Sodium [extracellular space] + L-Proline [cytosol] + L-Serine [extracellular space] -> Sodium [cytosol] + L-Proline [extracellular space] + L-Serine [cytosol]
   Genes: SLC7A6

815. Y+LAT2 Utilized transport
   Sodium [extracellular space] + L-Proline [extracellular space] + L-Tryptophan [cytosol] -> Sodium [cytosol] + L-Proline [cytosol] + L-Tryptophan [extracellular space]
   Genes: SLC7A6

816. Y+LAT2 Utilized transport
   Sodium [extracellular space] + L-Proline [cytosol] + L-Tyrosine [extracellular space] -> Sodium [cytosol] + L-Proline [extracellular space] + L-Tyrosine [cytosol]
   Genes: SLC7A6

817. Y+LAT2 Utilized transport
   Sodium [extracellular space] + L-Proline [extracellular space] + L-Tyrosine [cytosol] -> Sodium [cytosol] + L-Proline [cytosol] + L-Tyrosine [extracellular space]
   Genes: SLC7A6

818. Y+LAT2 Utilized transport
   Sodium [extracellular space] + L-Proline [cytosol] + L-Threonine [extracellular space] -> Sodium [cytosol] + L-Proline [extracellular space] + L-Threonine [cytosol]
   Genes: SLC7A6

819. Y+LAT2 Utilized transport
   Sodium [extracellular space] + L-Proline [extracellular space] + L-Valine [cytosol] -> Sodium [cytosol] + L-Proline [cytosol] + L-Valine [extracellular space]
   Genes: SLC7A6

820. PROt4 LPAREN 2 RPAREN r
   2 Sodium [extracellular space] + L-Proline [extracellular space] <-> 2 Sodium [cytosol] + L-Proline [cytosol]
   Genes: SLC6A7

821. Aspartate intake by system ASCT-1 transporter
   L-Aspartate [extracellular space] + Sodium [extracellular space] + L-Proline [cytosol] -> L-Aspartate [cytosol] + Sodium [cytosol] + L-Proline [extracellular space]
   Genes: SLC1A4